MNXR154599: Alternativeoxidase

Reaction: 2 ubiquinone-6 (MNXM1371361) + 2 H2O (WATER) = 2 ubiquinol-6 (MNXM5319) + O2 (MNXM735438)
Mass and charge balanced.
Compounds:
- ubiquinone-6 (MNXM1371361; chebi:52971), C39H58O4, charge 0, SMILES COC1=C(OC)C(=O)C(C/C=C(\C)CC/C=C(\C)CC/C=C(\C)CC/C=C(\C)CC/C=C(\C)CCC=C(C)C)=C(C)C1=O
- H2O (WATER; mnx:WATER), H2O, charge 0, SMILES [H]O[H]
- ubiquinol-6 (MNXM5319; chebi:52970), C39H60O4, charge 0, SMILES COC1=C(O)C(C)=C(C/C=C(\C)CC/C=C(\C)CC/C=C(\C)CC/C=C(\C)CC/C=C(\C)CCC=C(C)C)C(O)=C1OC
- O2 (MNXM735438; chebi:15379), O2, charge 0, SMILES O=O

The same reaction in each source database:
- BiGG ALTOXIDm2 (Alternativeoxidase): 2 H2O H2O + 2 Ubiquinone 6 C39H58O4 = O2 O2 + 2 Ubiquinol 6 C39H60O4
